Enzyme: MAP4K3 (mitogen-activated protein kinase kinase kinase kinase 3)
Species: Homo sapiens
Database: iPTMnet

Substrates (phosphorylation sites) (2):
- MAP4K3 (mitogen-activated protein kinase kinase kinase kinase 3): S170 (SIGNOR); PMID 20227368
- PRKCQ (protein kinase C theta): T538 (neXtProt); T538 (SIGNOR); PMID 21983831
